Regulon: ModE regulon
Species: Azorhizobium caulinodans ORS 571
Database: RegPrecise 3
Biological process: Molybdenum homeostasis
Effector: Molybdate
Regulator family: ModE
Regulator locus tag: AZC_1791
Regulog: ModE - Rhizobiales
Regulator type: Transcription factor
Regulation mode: repressor (activator)
Size: 3 genes in 1 operons
Method: comparative genomics reconstruction; positions are relative to the first gene's start codon

Regulated operons:
Operon modA-modB-modC
  Site: GCTATATATGAGGAGATATAAC at -41 (score 5.4)
  modA (AZC_2368): Molybdate ABC transporter, substrate-binding protein
  modB (AZC_2369): Molybdate ABC transporter, permease protein
  modC (AZC_2370): Molybdate ABC transporter, ATP-binding protein
